MetaCyc pathway class: Chemoautotrophic Energy Metabolism

ModelSEED biochemistry holds 37 reactions in this class.

Broader classes: Generation of Precursor Metabolite and Energy

Narrower classes: Hydrogen Oxidation

Pathways whose reactions all fall in this class (24):
- ammonia oxidation I (aerobic) (3 reactions)
- ammonia oxidation II (anaerobic) (5 reactions)
- ammonia oxidation IV (autotrophic ammonia oxidizers) (4 reactions)
- arsenite oxidation I (respiratory) (4 reactions)
- arsenite oxidation II (respiratory) (2 reactions)
- formate oxidation to CO2 (1 reactions)
- galena oxidation (2 reactions)
- hydrogen oxidation I (aerobic) (1 reactions)
- hydrogen oxidation II (aerobic, NAD) (1 reactions)
- hydrogen oxidation III (anaerobic, NADP) (1 reactions)
- hydrogen production II (1 reactions)
- hydrogen production IV (1 reactions)
- nitrite oxidation (2 reactions)
- sulfide oxidation I (sulfide-quinone reductase) (1 reactions)
- sulfide oxidation III (persulfide dioxygenase) (4 reactions)
- sulfite oxidation I (1 reactions)
- sulfite oxidation III (2 reactions)
- sulfite oxidation V (SoeABC) (1 reactions)
- sulfur disproportionation I (anaerobic) (2 reactions)
- sulfur oxidation I (aerobic) (3 reactions)
- sulfur oxidation II (Fe+3-dependent) (2 reactions)
- superpathway of sulfide oxidation (Starkeya novella) (5 reactions)
- superpathway of sulfur metabolism (Desulfocapsa sulfoexigens) (6 reactions)
- thiosulfate disproportionation I (thiol-dependent) (1 reactions)